Reaction: N-[(2S)-2-amino-2-carboxyethyl]-L-glutamate:NAD+ dehydrogenase (L-2,3-diaminopropanoate-forming)
KEGG reaction R11655

Equation:
N-[(2S)-2-Amino-2-carboxyethyl]-L-glutamate + NAD+ + H2O <=> 2-Oxoglutarate + L-2,3-Diaminopropanoate + NADH + H+

Compounds:
  H2O (C00001, H2O)
  NAD+ (C00003, C21H28N7O14P2)
  NADH (C00004, C21H29N7O14P2)
  2-Oxoglutarate (C00026, C5H6O5)
  H+ (C00080, H)
  L-2,3-Diaminopropanoate (C03401, C3H8N2O2)
  N-[(2S)-2-Amino-2-carboxyethyl]-L-glutamate (C21559, C8H14N2O6)

Substrate-product pairs:
  L-2,3-Diaminopropanoate / N-[(2S)-2-Amino-2-carboxyethyl]-L-glutamate (RC00217)
  2-Oxoglutarate / N-[(2S)-2-Amino-2-carboxyethyl]-L-glutamate (RC01532)

Pathways:
  Biosynthesis of various siderophores (map00975)
  Biosynthesis of various antibiotics (map00998)
  Metabolic pathways (map01100)
  Biosynthesis of secondary metabolites (map01110)

Modules:
  Staphyloferrin B biosynthesis, L-serine => staphyloferrin B (M00875)

Enzymes:
  N-[(2S)-2-amino-2-carboxyethyl]-L-glutamate dehydrogenase (EC 1.5.1.51)

Orthologs:
  N-[(2S)-2-amino-2-carboxyethyl]-L-glutamate dehydrogenase (sbnB, K21721)

Cross-references:
  RHEA: 51931
